Mcm10:active pre-replicative complex (Mcm10:active pre-replicative complex [nucleoplasm])
Signalling relations curated in SPIKE. Organism: Homo sapiens.
Generated from Reactome Mcm10_active_pre_replicative_complex__nucleoplasm_1

Complex with members: active pre-replicative complex, MCM10